SynGO synapse annotation of Rheb
Organism: Rattus norvegicus
Type: Gene Ontology causal activity model
Rationale: Rat cultured hippocampal neurons transfected at DIV19 with FLAG-RhebQ64V (Inactive RHEB) completely abolished spine synapse formation in WT neurons. 18/01/2021 Dnyanada : Tuberous sclerosis complex (TSC) is a systemic genetic disease that demonstrates impaired spine formation (Figure 1). The paper investigates the role of RHEB, a GTPase located downstream of the TSC 1/2 complex in the impaired spine formation phenotype. Expression of active Rheb (FLAG-RhebQ64V ) abolishes dendritic spine formation in WT neurons, whereas inactive Rheb (FLAG-RhebD60I) restores spine synapse formation in Tsc2+/- neurons. Furthermore, inactivation of Rheb with farnesyltransferase inhibitors recoveres spine synapse morphogenesis in Tsc2+/- neurons. Based on these observations on spine formation, the term "regulation of postsynapse organization" was selected.. Experimental description: Rat cultured hippocampal neurons 24/09/2018 Pim - "In this study, we used spontaneous Tsc2-mutated Eker rats as animal models of TSC11. We first compared dendritic spine morphology of cultured hippocampal neurons of wild type (WT) and heterozygous Eker (Tsc2+/-) rats." - Species of over-expressed RHEB is not stated in the publication. The authors were contacted for additional information (dd 24/9/2018, [e-mail address]). Answer:

Annotated activities:
1. activity of Rheb [PMID 24889507]
   part of: regulation of postsynapse organization (occurs in hippocampal formation) [PMID 24889507]

Gene products: Rheb